Pathway figure: Insights into the regulatory role of Plexin D1 signalling in cardiovascular development and diseases
Paper: Insights into the regulatory role of Plexin D1 signalling in cardiovascular development and diseases. Yi‐Fei Zhang, et al. J Cell Mol Med. 2021 May;25(9):4183-4194. PMC8093976, F4
Candidate Homo sapiens genes, from OCR of the figure and alias matching: PLXND1, SEMA3E, RHO, RAC1, DLL4

Caption: The roles of PLXND1 signalling during atherosclerosis and ischaemic stroke development. SEMA3E‐PLXND1 suppresses vascular smooth muscle cell (VSMC) proliferation and migration via the inactivation of the Rap1‐AKT signalling pathways; SEMA3E‐PLXND1 signalling inhibits the directional migration of macrophages by disrupting the Rho GTPase signalling cascade; PLXND1 is a direct force sensor during atherosclerosis; Ischaemic stroke: SEMA3E‐PLXND1 signalling inhibits the recruitment of pericytes by reducing platelet‐derived growth factor‐BB (PDGF‐BB) production in endothelial cells (ECs) after ischaemia; upon SEMA3E binding, Tuba dissociates from PLXND1 and increases RhoJ activity resulting in F‐actin disassembly and focal adhesion reduction; SEMA3E‐PLXND1 signalling inhibits DLL4 expression by inactivating the Rac1‐JNK signalling pathway under oxygen‐glucose deprivation and reoxygenation (OGDR) conditions
